# Renal cell carcinoma
KEGG disease H00021
Category: Cancer

Renal cell cancer (RCC) accounts for ~3% of human malignancies and its incidence appears to be rising. Although most cases of RCC seem to occur sporadically, an inherited predisposition to renal cancer accounts for 1-4% of cases. RCC is not a single disease, it has several morphological subtypes. Conventional RCC (clear cell RCC) accounts for ~80% of cases, followed by papillary RCC (10-15%), chromophobe RCC (5%), and collecting duct RCC (<1%). Genes potentially involved in sporadic neoplasms of each particular type are VHL, MET, BHD, and FH respectively. In the absence of VHL, hypoxia-inducible factor alpha (HIF-alpha) accumulates, leading to production of several growth factors, including vascular endothelial growth factor and platelet-derived growth factor. Activated MET mediates a number of biological effects including motility, invasion of extracellular matrix, cellular transformation, prevention of apoptosis and metastasis formation. Loss of functional FH leads to accumulation of fumarate in the cell, triggering inhibition of HPH and preventing targeted pVHL-mediated degradation of HIF-alpha. BHD mutations cause the Birt-Hogg-Dube syndrome and its associated chromophobe, hybrid oncocytic, and conventional (clear cell) RCC.

## Genes
* PRCC-TFE3 (translocation) (proline rich mitotic checkpoint control factor; transcription factor binding to IGHM enhancer 3)
* VHL (germline mutation (VHL disease), somatic mutation) (von Hippel-Lindau tumor suppressor)
* MET (germline activating mutation (HPRC), somatic activating mutation) (MET proto-oncogene, receptor tyrosine kinase)
* FH (germline loss-of-function mutation (HLPCC), LOH, somatic mutation) (fumarate hydratase)
* FLCN (germline mutation (Birt-Hogg-Dube syndrome)) (folliculin)
* HNF1A (HNF1 homeobox A)
* HNF1B (HNF1 homeobox B)
* OGG1 (8-oxoguanine DNA glycosylase)
* PBRM1 (polybromo 1)
* RNF139 (ring finger protein 139)

## Networks
* Renal cell carcinoma (nt06264)
* Base excision repair (nt06504)
* HIF signaling (nt06542)

## Drugs
* Medroxyprogesterone acetate
* Temsirolimus
* Everolimus
* Axitinib
* Tivozanib hydrochloride
* Sunitinib malate
* Sorafenib tosylate
* Pazopanib hydrochloride
* Cabozantinib s-malate
* Lenvatinib mesylate
* Nivolumab
* Pembrolizumab
* Pembrolizumab and berahyaluronidase alfa
* Avelumab
* Bevacizumab
* Ipilimumab
* Belzutifan
* Aldesleukin

## Disease pathway maps
* Renal cell carcinoma (hsa05211)

## Classification
* Human diseases in ICD-11 classification > 02 Neoplasms > Malignant neoplasms, except primary neoplasms of lymphoid, haematopoietic, central nervous system or related tissues > Malignant neoplasms, stated or presumed to be primary, of specified sites, except of lymphoid, haematopoietic, central nervous system or related tissues > Malignant neoplasms of urinary tract > 2C90  Malignant neoplasms of kidney, except renal pelvis
* Pathway-based classification of diseases > Replication, repair and transcription > nt06504  Base excision repair
* Pathway-based classification of diseases > Signal transduction > nt06542  HIF signaling
* Cancer-associated carbohydrates [br08441.html]

## Cross-references
* ICD-11: 2C90.0
* MeSH: D002292
* OMIM: 144700 300854 605074

## References
* Pavlovich CP and Schmidt LS. Searching for the hereditary causes of renal-cell carcinoma. Nat Rev Cancer 4:381-93 (2004) PMID:15122209 [VHL, MET, FH, FLCN]
* Cohen HT and McGovern FJ. Renal-cell carcinoma. N Engl J Med 353:2477-90 (2005) doi:10.1056/NEJMra043172
* Linehan WM and Zbar B. Focus on kidney cancer. Cancer Cell 6:223-8 (2004) doi:10.1016/j.ccr.2004.09.006
* Brenner JC and Chinnaiyan AM. Translocations in epithelial cancers. Biochim Biophys Acta 1796:201-15 (2009) PMID:19406209 [PRCC-TFE3]
* Prensner JR and Chinnaiyan AM. Oncogenic gene fusions in epithelial carcinomas. Curr Opin Genet Dev 19:82-91 (2009) doi:10.1016/j.gde.2008.11.008
* Rebouissou S et al. Germline hepatocyte nuclear factor 1alpha and 1beta mutations in renal cell carcinomas. Hum Mol Genet 14:603-14 (2005) PMID:15649945 [HNF1A, HNF1B]
* Audebert M et al. Alterations of the DNA repair gene OGG1 in human clear cell carcinomas of the kidney. Cancer Res 60:4740-4 (2000) PMID:10987279 [OGG1]
* Miao D et al. Genomic correlates of response to immune checkpoint therapies in clear cell renal cell carcinoma. Science 359:801-806 (2018) PMID:29301960 [PBRM1]
* Gemmill RM et al. The hereditary renal cell carcinoma 3;8 translocation fuses FHIT to a patched-related gene, TRC8. Proc Natl Acad Sci U S A 95:9572-7 (1998) PMID:9689122 [RNF139]
